Organism: Saccharomyces cerevisiae S288C
Source: YHTP2008, clusters from affinity purification and mass spectrometry

Subunits:
PST2
RFS1
YBR053C
YCP4

Complex: High-throughput cluster 129